CAZyme families acting on cellulose;xyloglucan
==============================================

Family to substrate map curated by dbCAN from CAZy.

CBM44: The C-terminal CBM44 module of the Clostridium thermocellum enzyme has been demonstrated to bind equally well cellulose and xyloglucan; acts on cellulose and xyloglucan